ModelSEED biochemistry: reactions without an EC number (Primary Database) (part 6 of 108)

21104 reactions.

4-Androsten-11beta-ol-3,17-dione => Cortisol
  R08995, rxn15896; KEGG R08995; not balanced as written (MI:C:-2/H:-4/O:-2)
Geranylhy droquinone => Geranyl-hydroxybenzoate
  R09041, rxn15911; KEGG R09041; not balanced as written (MI:C:-1/H:1/O:-1|CI:1)
3''-Hydroxy-geranylhydroquinone => Deoxyshikonin
  R09043, rxn15913; KEGG R09043; MetaCyc RXN-8923; not balanced as written (MI:H:-6/O:1)
Deoxyshikonin => Shikonin
  R09044, rxn15914; KEGG R09044; not balanced as written (MI:O:1)
Geranylhy droquinone => Dihydroshikonofuran
  R09045, rxn15915; KEGG R09045; not balanced as written (MI:H:-2/O:1)
Dihydroshikonofuran <=> 2 H+ + Dihydroechinofuran
  R09046, rxn15916; KEGG R09046; not balanced as written (CI:2)
4 Pyruvate + 3 Cadaverine => 3 H2O + 4 L-Alanine + H+ + 17-Oxosparteine
  R09048, rxn15918; KEGG R09048
17-Oxosparteine <=> Lupanine
  R09049, rxn15919; dG'0 0.0 +/- 0.0 kcal/mol (eQuilibrator); KEGG R09049
Lupanine => 13-Hydroxylupinine
  R09050, rxn15920; KEGG R09050; MetaCyc RXN-8693; not balanced as written (MI:O:1)
3,6-Dihydropyridine => 3,6-Dihydronicotinic acid
  R09051, rxn15921; KEGG R09051; not balanced as written (MI:C:-1/H:2/O:-2|CI:2)
2 H+ + Piperideine <=> Piperidine
  R09052, rxn15922; KEGG R09052; not balanced as written (CI:-2)
2 H+ + Chlorophyllide + Reducedferredoxin <=> Oxidizedferredoxin + 3-Vinylbacteriochlorophyllide a
  3-vinylbacteriochlorophyllide-a:ferredoxin oxidoreductase, rxn15923; KEGG R09053
Bacteriochlorophyllide a <=> 3 H+ + Bacteriochlorophyllide b
  R09056, rxn15926; KEGG R09056; not balanced as written (CI:2)
3 NADPH + 4 H+ + Geranylgeranyl diphosphate + Bacteriochlorophyllide b <=> 3 NADP + PPi + Bacterio-chlorophyll b
  R09057, rxn15927; KEGG R09057
3 NADPH + 3 H+ + Geranylgeranyl diphosphate + Bacteriochlorophyllide a <=> 3 NADP + PPi + Bacterio-chlorophyll a
  R09058, rxn15928; KEGG R09058
3 H+ + Reducedferredoxin + 3-Hydroxyethylchlorophyllide a <=> Oxidizedferredoxin + 3-Hydroxyethylbacteriochlorophyllide a
  3-hydroxyethylbacteriochlorophyllide-a:ferredoxin oxidoreductase, rxn15930; KEGG R09060
Chlorophyllide <=> 3-Vinylbacteriochlorophyllide d
  R09061, rxn15931; KEGG R09061; not balanced as written (MI:C:-2/H:-1/O:-2|CI:1)
H2O + S-Adenosyl-L-methionine + 3-Vinylbacteriochlorophyllide d <=> S-Adenosyl-homocysteine + Bacteriochlorophyllide d
  R09062, rxn15932; KEGG R09062; not balanced as written (MI:C:-4/H:-11/R:2|CI:-1)
Chlorophyllide => 7-Hydroxychlorophyllide a
  R09066, rxn15936; KEGG R09066; not balanced as written (MI:O:-1)
S-Adenosyl-L-methionine + 1,2-Diacyl-sn-glycerol <=> H+ + 5-Methylthioadenosine + Diacylglycerylhomoserine
  S-adenosyl-L-methionine:1,2-diacyl-sn-glycerol 3-amino-3-carboxypropyltransferase, rxn15942; KEGG R09072
3 S-Adenosyl-L-methionine + Diacylglycerylhomoserine <=> 3 S-Adenosyl-homocysteine + 3 H+ + Diacylglyceryl-N,N,N-trimethylhomoserine
  S-adenosylmethionine:diacylglycerylhomoserine N-methyltransferase (diacylglyceryl-N,N,N-trimethylhomoserine-forming), rxn15943; KEGG R09073
CO2 + Pyruvophenone => Pyruvate + Benzoate
  R09088, rxn15955; KEGG R09088; MetaCyc RXN-9337; not balanced as written (MI:O:-1|CI:2)
8-Methyl-6-nonenoic acid => 3 Malonyl-CoA + Isobutyryl-CoA
  R09090, rxn15957; KEGG R09090; not balanced as written (MI:C:-87/H:-120/N:-28/O:-72/P:-12/S:-4|CI:18)
Vanillylamine + 8-Methyl-6-nonenoic acid <=> H2O + Capsaicin
  R09091, rxn15958; dG'0 0.3 +/- 0.4 kcal/mol (eQuilibrator); KEGG R09091; MetaCyc RXN-8927
Formate => CO2 + H+
  R09094, rxn15960; dG'0 -17.9 +/- 1.0 kcal/mol (Group contribution); KEGG R09094; not balanced as written (CI:2)
3-Phosphoglycerate => D-fructose-1,6-bisphosphate
  R09100, rxn15965; dG'0 -207.7 +/- 1.6 kcal/mol (dGPredictor); KEGG R09100; not balanced as written (MI:C:-3/H:-6/O:-5/P:-1|CI:1)
3-Phosphoglycerate => beta-D-Fructose 1,6-bisphosphate
  R09100, rxn15966; KEGG R09100; not balanced as written (MI:C:-3/H:-6/O:-5/P:-1|CI:1)
Palustradienal => NSC 148945
  R09110, rxn15975; KEGG R09110; not balanced as written (MI:H:-1/O:1|CI:-1)
Isopimaradienal => Isopimaric acid
  R09114, rxn15979; KEGG R09114; not balanced as written (MI:H:-1/O:1|CI:-1)
9beta-Pimara-7,15-dien-19-oate <=> 3beta-Hydroxy-9beta-pimara-7,15-diene-19,6beta-olide
  R09118, rxn15983; KEGG R09118; MetaCyc RXN-15399; not balanced as written (MI:H:-1/O:1|CI:1)
CO2 => 2,4-Dichloro-3-oxoadipate
  R09139, rxn16001; KEGG R09139; not balanced as written (MI:C:-5/Cl:-2/H:-4/O:-3|CI:2)
TCE epoxide => CO
  R09142, rxn16004; KEGG R09142; not balanced as written (MI:C:-1/Cl:-3|CI:1)
TCE epoxide => Dichloroacetate
  R09143, rxn16005; KEGG R09143; not balanced as written (MI:Cl:-1/O:1|CI:-1)
TCE epoxide => Glyoxalate
  R09144, rxn16006; KEGG R09144; not balanced as written (MI:Cl:-3/O:2|CI:-1)
TCE epoxide => Formate
  R09145, rxn16007; KEGG R09145; not balanced as written (MI:C:-1/Cl:-3/O:1|CI:-1)
CoM => Sulfoacetaldehyde
  R09153, rxn16015; KEGG R09153; not balanced as written (MI:H:2/O:-1/S:1)
Trichloroacetate <=> CO2
  R09158, rxn16020; KEGG R09158; not balanced as written (MI:C:-1/Cl:-3|CI:1)
Pyrene-1,2-oxide <=> 1-Hydroxypyrene
  R09170, rxn16032; KEGG R09170
1-Hydroxypyrene-6,7-oxide <=> 1,6-Dihydroxypyrene
  R09172, rxn16034; KEGG R09172
2 H+ + Pyrene-1,6-dione => 1,6-Dihydroxypyrene
  R09173, rxn16035; KEGG R09173; not balanced as written (CI:2)
1-Hydroxypyrene-7,8-oxide <=> 1,8-Dihydroxypyrene
  R09175, rxn16037; KEGG R09175
2 H+ + Pyrene-1,8-dione => 1,8-Dihydroxypyrene
  R09176, rxn16038; KEGG R09176; not balanced as written (CI:2)
1-Methoxypyrene-6,7-oxide <=> 1-Hydroxy-6-methoxypyrene
  R09179, rxn16041; KEGG R09179
O2 + Benzo[a]pyrene-cis-7,8-dihydrodiol => 3 H+ + cis-4-(7-Hydroxtpyren-8-yl)-2-oxobut-3-enoate
  R09182, rxn16044; KEGG R09182; not balanced as written (CI:2)
Nonaketamide monocyclic intermediate <=> Nonaketamide tricyclic intermediate
  R09188, rxn16050; KEGG R09188; not balanced as written (MI:H:-5/O:-2|CI:-1)
NADPH + H+ + 5a,11a-Dehydrooxytetracycline <=> NADP + Oxytetracycline
  R09192, rxn16054; KEGG R09192
NADPH + 5a,11a-Dehydrochlortetracycline <=> NADP + Chlortetracycline
  R09194, rxn16056; KEGG R09194
Nonaketamide tricyclic intermediate <=> Pretetramid
  R09196, rxn16058; KEGG R09196; not balanced as written (MI:H:-1/R:-1/S:-1)
4-Dedimethyl-6-dehydro-anhydrotetracycline => 4-Dedimethylamino-4-oxo-anhydrotetracycline
  R09197, rxn16059; KEGG R09197; not balanced as written (MI:H:4/N:1/O:-1|CI:1)
12-Dehydrotetracycline => 5a,11a-Dehydrooxytetracycline
  R09198, rxn16060; KEGG R09198; not balanced as written (MI:O:1)
4-Aminoanhydrochlortetracycline => 4-Dedimethylamine-4-oxo-anhydro-7-Cl-tetracycline
  R09199, rxn16061; KEGG R09199; not balanced as written (MI:H:4/N:1/O:-1|CI:1)
cis-4-(7-Hydroxtpyren-8-yl)-2-oxobut-3-enoate <=> 7,8-Dihydropyrene-8-carboxylate
  R09202, rxn16064; KEGG R09202; not balanced as written (MI:C:-3/O:-2)
cis-4-(8-Hydroxypyren-7-yl)-2-oxobut-3-enoate <=> 7,8-Dihydropyrene-7-carboxylate
  R09203, rxn16065; KEGG R09203; not balanced as written (MI:C:-3/O:-2)
4,5-Dihydroxypyrene => 2 H+ + Pyrene-4,5-dione
  R09239, rxn16101; dG'0 -16.8 +/- 0.4 kcal/mol (eQuilibrator); KEGG R09239; not balanced as written (CI:2)
2 H+ + Cyclohexa-1,5-dienecarbonyl-CoA <=> Cyclohex-1-ene-1-carboxyl-CoA
  R09252, rxn16112; KEGG R09252; not balanced as written (CI:-2)
2-Oxo-4-hydroxy-5-aminovalerate => NH3 + 2,5-Dioxopentanoate
  2-oxo-4-hydroxy-5-aminovalerate hydro-lyase (deaminating; 2,5-dioxopentanoate-forming), rxn16113; dG'0 -5.0 +/- 0.5 kcal/mol (eQuilibrator); KEGG R09253; also called 2-oxo-4-hydroxy-5-aminovalerate hydro-lyase (deaminating; 2,5-dioxopentanoate-forming)
3,5,7,9,11,13,15-Heptaoxo-hexadecanoyl-[acp] <=> H+ + 7,9,12-Octaketide intermediate 1
  R09259, rxn16119; KEGG R09259
3,5,7,9,11,13,15,17,19-Nonaoxo-eicosanoyl-[acp] <=> H+ + 7,9,12-Decaketide intermediate 1
  R09260, rxn16120; KEGG R09260
3,5,7,9,11,13,15,17,19-Nonaoxo-henicosanoyl-[acp] <=> H+ + 7,9,12-Decaketide intermediate 4
  R09261, rxn16121; KEGG R09261
H2O + 4-Carboxy-2-hydroxy-6-methoxy-6-oxohexa-2,4-dienoate => H+ + Methanol + 4-Carboxy-2-hydroxyhexa-2,4-dienedioate
  4-carboxy-2-hydroxy-6-methoxy-6-oxohexa-2,4-dienoate acylhydrolase, rxn16133; KEGG R09273
Methanol + 2-Pyrone-4,6-dicarboxylate => 4-Carboxy-2-hydroxy-6-methoxy-6-oxohexa-2,4-dienoate
  R09274, rxn16134; KEGG R09274
NADPH + O2 + H+ + 5,5'-Dehydrodivanillate => H2O + NADP + Formaldehyde + 2,2',3-Trihydroxy-3'-methoxy-5,5'-dicarboxybiphenyl
  5,5'-dehydrodivanillate,NADPH:oxygen oxidoreductase (demethylating), rxn16135; KEGG R09275
O2 + 2,2',3-Trihydroxy-3'-methoxy-5,5'-dicarboxybiphenyl => H+ + 4-[2-(5-Carboxy-2-hydroxy-3-methoxyphenyl)-2-oxoethylidene]-2-hydroxy-2-pentenedioate
  2,2',3-trihydroxy-3'-methoxy-5,5'-dicarboxybiphenyl:oxygen 1,2-oxidoreductase (decyclizing), rxn16136; KEGG R09276; MetaCyc RXN-10895; also called 2,2',3-trihydroxy-3'-methoxy-5,5'-dicarboxybiphenyl dioxygenase
H2O + 4-[2-(5-Carboxy-2-hydroxy-3-methoxyphenyl)-2-oxoethylidene]-2-hydroxy-2-pentenedioate => H+ + 4-Methylene-2-oxoglutarate + 5-Carboxyvanillic acid
  4-[2-(5-carboxy-2-hydroxy-3-methoxyphenyl)-2-oxoethylidene]-2-hydroxy-2-pentenedioate 5-carboxy-2-hydroxy-3-methoxybenzoylhydrolase, rxn16137; dG'0 -16.4 +/- 0.6 kcal/mol (eQuilibrator); KEGG R09277
H+ + 5-Carboxyvanillic acid <=> CO2 + Vanillate
  5-carboxyvanillate 5-carboxy-lyase (vanillate-forming), rxn16138; KEGG R09278; MetaCyc RXN-10897; also called 5-carboxyvanillate decarboxylase
H2O + H+ + 4-Aminocatechol => NH3 + Hydroxyquinol
  R09285, rxn16145; dG'0 -4.6 +/- 0.6 kcal/mol (eQuilibrator); KEGG R09285
H2O + H+ + Aminohydroquinone => NH3 + Hydroxyquinol
  R09287, rxn16147; dG'0 -4.6 +/- 0.6 kcal/mol (eQuilibrator); KEGG R09287
A + (2S)-Methylsuccinyl-CoA <=> Mesaconyl-CoA + AH2
  methylsuccinyl-CoA:acceptor 2,3-oxidoreductase, rxn16152; KEGG R09293; not balanced as written (MI:H:-2/N:-1/R:-1)
(S)-Hemiketal => (S)-Chiral alcohol
  R09307, rxn16156; KEGG R09307; MetaCyc RXN1A0-6312
(R)-Chiral alcohol <=> (R)-Hemiketal
  R09310, rxn16159; KEGG R09310
(R)-Hemiketal <=> H2O + (R)-DNPA
  R09311, rxn16160; KEGG R09311; not balanced as written (MI:O:1/R:-1/S:-1|CI:-1)
NADH + H+ + Dihydrokalafungin <=> NAD + Dihydrokalafungin dihydroquinone form
  R09312, rxn16161; KEGG R09312
7,9,12-Decaketide intermediate 3 <=> 12-Deoxynogalonic acid
  R09325, rxn16166; KEGG R09325; not balanced as written (MI:H:-5/O:-1/R:-1/S:-1|CI:-2)
7,9,12-Decaketide intermediate 6 <=> 12-Deoxyaklanonic acid
  R09326, rxn16167; KEGG R09326; not balanced as written (MI:H:-5/O:-1/R:-1/S:-1|CI:-2)
Nogalavinone => 1-OH-Nogalamycinone
  R09330, rxn16171; KEGG R09330; not balanced as written (MI:O:1)
Aclacinomycin N => Aclacinomycin S
  R09333, rxn16174; KEGG R09333; not balanced as written (MI:C:6/H:10/O:2)
epsilon-Rhodomycin T => epsilon-Rhodomycinone
  R09336, rxn16177; KEGG R09336; not balanced as written (MI:C:8/H:16/N:1/O:2|CI:1)
H2O + epsilon-Rhodomycin T <=> H+ + Methanol + 15-Demethoxy-epsilon-rhodomycin
  epsilon-rhodomycin-T acylhydrolase, rxn16178; KEGG R09337
O2 + 2 GSH + H+ + 15-Demethoxy-epsilon-rhodomycin => H2O + CO2 + Oxidized glutathione + beta-Rhodomycin
  R09338, rxn16179; KEGG R09338
7,9,12-Decaketide intermediate 3 <=> UWM6
  R09340, rxn16181; KEGG R09340; not balanced as written (MI:C:-1/H:-1/O:-2/R:-1/S:-1)
UWM6 <=> 4 H+ + Rabelomycin
  R09341, rxn16182; KEGG R09341; not balanced as written (CI:4)
UWM6 <=> H2O + 2,3-Dehydro-UWM6
  R09342, rxn16183; KEGG R09342; MetaCyc RXN-11981; also called UWM6 dehydratase
2,3-Dehydro-UWM6 => 4 H+ + Dehydrorabelomycin
  R09343, rxn16184; KEGG R09343; not balanced as written (CI:4)
L-Isoleucine + 2,3-Dehydro-UWM6 => H2O + CO2 + Jadomycin A
  R09344, rxn16185; KEGG R09344; not balanced as written (MI:H:-6/O:2)
11-Deoxylandomycinone => Rabelomycin
  R09346, rxn16187; KEGG R09346; not balanced as written (MI:O:-1)
11-Deoxylandomycinone => Landomycin H
  R09347, rxn16188; KEGG R09347; not balanced as written (MI:C:6/H:10/O:3)
8-D-Olivosyl-landomycin => Landomycin D
  R09348, rxn16189; KEGG R09348; not balanced as written (MI:C:6/H:10/O:3)
Landomycin D => Landomycin E
  R09349, rxn16190; KEGG R09349; not balanced as written (MI:C:6/H:10/O:2)
7,12-Decaketide intermediate 1 <=> Decaketide tricyclic intermediate
  R09350, rxn16191; KEGG R09350; not balanced as written (MI:H:-5/O:-1/R:-1/S:-1|CI:-2)
Plicamycin => 2 H+ + Mithramycin DK
  R09354, rxn16195; dG'0 -7.1 +/- 0.5 kcal/mol (eQuilibrator); KEGG R09354; not balanced as written (CI:-2)
9,14-Decaketide intermediate 1 <=> H+ + Tetracenomycin F2 + ACP
  R09355, rxn16196; KEGG R09355; not balanced as written (MI:C:11/H:20/N:2/O:7/P:1|CI:-3)
8-Demethyltetracenomycin C => Elloramycin A
  R09356, rxn16197; KEGG R09356; not balanced as written (MI:C:10/H:18/O:4)
Landomycin H => 8-D-Olivosyl-landomycin
  R09357, rxn16198; KEGG R09357; not balanced as written (MI:O:1)
Landomycin E => Landomycin J
  R09360, rxn16201; KEGG R09360; not balanced as written (MI:C:6/H:10/O:3)
Landomycin J => Landomycin B
  R09361, rxn16202; KEGG R09361; not balanced as written (MI:C:6/H:10/O:3)
Landomycin B => Landomycin A
  R09362, rxn16203; KEGG R09362; not balanced as written (MI:C:6/H:10/O:2)
4 GSH + 2 H+ + Selenite => 3 H2O + Oxidized glutathione + Selenodiglutathione
  R09367, rxn16208; KEGG R09367; MetaCyc RXN-12864; Rhea 34903, 34904, 34905, 34906; also called Painter reaction
GSH + Selenodiglutathione <=> Oxidized glutathione + Glutathioselenol
  R09368, rxn16209; KEGG R09368
2 S-donor + Precursor Z <=> Molybdopterin
  R09395, rxn16232; KEGG R09395; also called thiocarboxylated molybdopterin synthase:cyclic pyranopterin phosphate sulfurtransferase; not balanced as written (CPDFORMERROR)
Aflatoxin B1 dialdehyde => Aflatoxin B1 diol
  R09411, rxn16248; KEGG R09411
1,2,3,4-Tetrahydro-alpha,7-dihydroxy-beta-(hydroxymethyl)-9-methoxy-3,4-dioxocyclopenta[c][1]benzopyran-6-propanal => 2 H+ + Aflatoxin B1 dialdehyde
  R09412, rxn16249; dG'0 -6.1 +/- 0.5 kcal/mol (eQuilibrator); KEGG R09412; not balanced as written (CI:-2)
alpha-(1,2-Dihydroxyethyl)-1,2,3,4-tetrahydro-7-hydroxy-9-methoxy-3,4-dioxocyclopenta[c][1]benzopyran-6-acetaldehyde => 2 H+ + Aflatoxin B1 dialdehyde
  R09413, rxn16250; dG'0 -6.6 +/- 0.5 kcal/mol (eQuilibrator); KEGG R09413; not balanced as written (CI:-2)
6-[2,3-Dihydroxy-1-(hydroxymethyl)propyl]-1,2-dihydro-7-hydroxy-9-methoxy-cyclopenta[c][1]benzopyran-3,4-dione => 2 H+ + 1,2,3,4-Tetrahydro-alpha,7-dihydroxy-beta-(hydroxymethyl)-9-methoxy-3,4-dioxocyclopenta[c][1]benzopyran-6-propanal
  R09414, rxn16251; dG'0 -7.5 +/- 0.5 kcal/mol (eQuilibrator); KEGG R09414; not balanced as written (CI:-2)
6-[2,3-Dihydroxy-1-(hydroxymethyl)propyl]-1,2-dihydro-7-hydroxy-9-methoxy-cyclopenta[c][1]benzopyran-3,4-dione => 2 H+ + alpha-(1,2-Dihydroxyethyl)-1,2,3,4-tetrahydro-7-hydroxy-9-methoxy-3,4-dioxocyclopenta[c][1]benzopyran-6-acetaldehyde
  R09415, rxn16252; dG'0 -7.0 +/- 0.5 kcal/mol (eQuilibrator); KEGG R09415; not balanced as written (CI:-2)
Fe+3 + Apoferritin <=> Ferritin
  R09422, rxn16259; KEGG R09422; not balanced as written (CPDFORMERROR)
NADPH + O2 + H+ + NNK (carcinogen) => H2O + NADP + 4-Hydroxy-4-(methylnitrosoamino)-1-(3-pyridinyl)-1-butanone
  R09423, rxn16260; KEGG R09423
NADPH + O2 + H+ + 4-(Methylnitrosamino)-1-(3-pyridyl)-1-butanol => H2O + NADP + 1-(Methylnitrosoamino)-4-(3-pyridinyl)-1,4-butanediol
  R09424, rxn16261; KEGG R09424
NADPH + O2 + H+ + 4-(Methylnitrosamino)-1-(3-pyridyl)-1-butanol => H2O + NADP + alpha-[3-[(Hydroxymethyl)nitrosoamino]propyl]-3-pyridinemethanol
  R09425, rxn16262; KEGG R09425
NNK (carcinogen) <=> 4-(Methylnitrosamino)-1-(1-oxido-3-pyridinyl)-1-butanone
  R09429, rxn16266; KEGG R09429; not balanced as written (MI:O:1)
4-(Methylnitrosamino)-1-(3-pyridyl)-1-butanol <=> 4-(Methylnitrosamino)-1-(3-pyridyl-N-oxide)-1-butanol
  R09430, rxn16267; KEGG R09430; not balanced as written (MI:O:1)
4-[(Hydroxymethyl)nitrosoamino]-1-(3-pyridinyl)-1-butanone <=> Formaldehyde + 4-(Nitrosoamino)-1-(3-pyridinyl)-1-butanone
  R09431, rxn16268; KEGG R09431
alpha-[3-[(Hydroxymethyl)nitrosoamino]propyl]-3-pyridinemethanol <=> Formaldehyde + alpha-[3-(Nitrosoamino)propyl]-3-pyridinemethanol
  R09432, rxn16269; KEGG R09432
4-Hydroxy-4-(methylnitrosoamino)-1-(3-pyridinyl)-1-butanone <=> 4-Oxo-1-(3-pyridyl)-1-butanone + N-nitrosomethanamine
  R09433, rxn16270; KEGG R09433
1-(Methylnitrosoamino)-4-(3-pyridinyl)-1,4-butanediol <=> N-nitrosomethanamine + 5-(3-Pyridyl)-2-hydroxytetrahydrofuran
  R09434, rxn16271; KEGG R09434
4-(Nitrosoamino)-1-(3-pyridinyl)-1-butanone <=> N2 + 4-Hydroxy-1-(3-pyridinyl)-1-butanone
  R09435, rxn16272; KEGG R09435
alpha-[3-(Nitrosoamino)propyl]-3-pyridinemethanol <=> N2 + 1-(3-Pyridinyl)-1,4-butanediol
  R09436, rxn16273; KEGG R09436
4-Oxo-1-(3-pyridyl)-1-butanone => 3-Succinoylpyridine
  R09437, rxn16274; KEGG R09437; not balanced as written (MI:H:-1/O:1|CI:-1)
4-Hydroxy-1-(3-pyridinyl)-1-butanone => 3-Succinoylpyridine
  R09438, rxn16275; KEGG R09438; not balanced as written (MI:H:-3/O:1|CI:-1)
5-(3-Pyridyl)-2-hydroxytetrahydrofuran => gamma-Hydroxy-3-pyridinebutanoate
  R09439, rxn16276; KEGG R09439; not balanced as written (MI:H:-1/O:1|CI:-1)
1-(3-Pyridinyl)-1,4-butanediol => gamma-Hydroxy-3-pyridinebutanoate
  R09440, rxn16277; KEGG R09440; not balanced as written (MI:H:-3/O:1|CI:-1)
RH <=> Secondary alcohol
  R09467, rxn16309; KEGG R09467; not balanced as written (MI:C:1/H:2/O:1/R:1)
Secondary alcohol <=> 2 H+ + Ketone
  R09468, rxn16310; KEGG R09468; not balanced as written (CI:2)
Ketone <=> Diketone
  R09469, rxn16311; KEGG R09469; not balanced as written (CPDFORMERROR)
2 H2O + 6-Hydroxypseudooxynicotine => 5 H+ + Methanamine + 6-Hydroxy-3-succinoylpyridine
  R09471, rxn16313; KEGG R09471; not balanced as written (CI:4)
NH3 + 2 H+ + NO + 3 e- <=> H2O + Hydrazine
  R09799, rxn16640; KEGG R09799; MetaCyc RXN-13580; not balanced as written (MI:R:-3|CI:-3)
Protein C-terminal S-farnesyl-L-cysteine methyl ester <=> Farnesylcysteine
  R09847, rxn16688; KEGG R09847; not balanced as written (MI:C:-5/H:-7/N:-2/O:-2/R:-2|CI:-1)
2-trans,6-trans-Farnesol => 2 H+ + 2-trans,6-trans-Farnesal
  farnesal reductase, rxn16689; dG'0 -6.6 +/- 0.5 kcal/mol (eQuilibrator); KEGG R09848; not balanced as written (CI:-2)
Proansamitocin <=> 19-Chloroproansamitocin
  R09851, rxn16692; KEGG R09851; not balanced as written (MI:Cl:1/H:-1)
19-Chloroproansamitocin <=> 20-O-Methyl-19-chloroproansamitocin
  R09852, rxn16693; KEGG R09852; not balanced as written (MI:C:1/H:2)
Isobutyryl-CoA + N-Demethyl-desepoxymaytansinol <=> CoA + N-Demethyl-desepoxyansamitocin P-3
  R09854, rxn16695; KEGG R09854; MetaCyc RXN-22937
N-Demethyl-desepoxyansamitocin P-3 <=> N-Demethylansamitocin P-3
  R09855, rxn16696; KEGG R09855; not balanced as written (MI:O:1)
9alpha-Hydroxyandrosta-1,4-diene-3,17-dione <=> 3-Hydroxy-9,10-secoandrosta-1,3,5(10)-triene-9,17-dione
  R09885, rxn16723; KEGG R09885; MetaCyc RXN-12715
26-Hydroxycholest-4-en-3-one => Androstenedione
  R09919, rxn16757; KEGG R09919; not balanced as written (MI:C:-8/H:-18)
NADH + (Z)-3-Ureidoacrylate peracid => H2O + NAD + Ureidoacrylate
  R09981, rxn16827; KEGG R09981; MetaCyc RXN0-6450
(Z)-3-Peroxyaminoacrylate => Aminoacrylate
  R09982, rxn16828; KEGG R09982; not balanced as written (MI:H:-1/O:-1|CI:-1)
H2O + Starch <=> TRHL
  R09995, rxn16841; KEGG R09995; not balanced as written (MI:R:-2)
2 NO => O2 + N2
  R09996, rxn16842; KEGG R09996; MetaCyc RXN-11489; also called nitric oxide dismutase
NAD + (S)-3-hydroxytetradecanoyl-CoA <=> NADH + H+ + 3-Oxotetradecanoyl-CoA
  RXN-12507.c, rxn16868; dG'0 6.4 +/- 0.3 kcal/mol (eQuilibrator); MetaCyc RXN-12507
NADPH + O2 + H+ + 4-Hydroxybenzyl cyanide => H2O + NADP + (S)-4-Hydroxymandelonitrile
  4-hydroxyphenylacetonitrile hydroxylase, rxn17081; KEGG R02708; MetaCyc 1.14.13.42-RXN; also called 4-hydroxyphenylacetonitrile monooxygenase; 4-hydroxyphenylacetonitrile,NADPH:oxygen oxidoreductase (2-hydroxylating); hydroxyphenylacetonitrile 2-monooxygenase
H2O + 1,2-Diacyl-sn-glycerol <=> CPD-504 + Fatty-Acids
  3.1.1.--RXN.c, rxn17773; MetaCyc 3.1.1.--RXN
NADH + H+ + 3-oxo-deoxycholyl-CoA <=> NAD + Deoxycholoyl-CoA
  3OHSTEROXRED-RXN.c, rxn18916; dG'0 -2.2 +/- 0.4 kcal/mol (eQuilibrator); MetaCyc 3OHSTEROXRED-RXN; Rhea 52592, 52593, 52594, 52595
H2O + Sulfo-Aldehydes => H+ + Sulfite + 2-Hydroxymuconate
  3SC23OSPON-RXN.c, rxn18919; MetaCyc 3SC23OSPON-RXN
(S)-4-Hydroxymandelate + Acceptor <=> 4-Hydroxybenzoylformate + Donor-H2
  4-HYDROXYMANDELATE-OXY-RXN.c, rxn18922; MetaCyc 4-HYDROXYMANDELATE-OXY-RXN; not balanced as written (CPDFORMERROR)
(S)-4-Hydroxymandelate + Acceptor <=> 4-Hydroxybenzoylformate + Donor-H2
  4-HYDROXYMANDELATE-OXY-RXN.e, rxn18923; MetaCyc 4-HYDROXYMANDELATE-OXY-RXN; not balanced as written (CPDFORMERROR); obsolete duplicate of rxn18922
NAD + 3-Hexenol <=> NADH + H+ + 3-Hexenal
  RXN-1347.c, rxn19090; dG'0 4.3 +/- 0.0 kcal/mol (openTECR); MetaCyc ALCOHOL-DEHYDROGENASE-NADP+-RXN, RXN-1347
NAD + trans-2-hexenol <=> NADH + H+ + Leaf aldehyde
  RXN-1348.c, rxn19095; dG'0 6.9 +/- 0.3 kcal/mol (eQuilibrator); MetaCyc ALCOHOL-DEHYDROGENASE-NADP+-RXN, RXN-1348; Rhea 60988, 60989, 60990, 60991
O2 + 1-Dodecanol => H2O2 + Dodecanal
  RXN-4444.c.metaexp.CPD-7867_CPD-7880, rxn19100; MetaCyc RXN-4444; Rhea 69484, 69485, 69486, 69487
O2 + 1-eicosanol => H2O2 + eicosanal
  RXN-4444.c.metaexp.CPD-7869_CPD-7882, rxn19102; MetaCyc RXN-4444
O2 + 1-tetradecanol => H2O2 + tetradecanal
  RXN-4444.c.metaexp.CPD-7875_CPD-7886, rxn19106; MetaCyc RXN-4444; Rhea 69488, 69489, 69490, 69491
O2 + Arachidonate => (6E,8Z,11Z,14Z)-(5s)-5-hydroperoxycosa-6,8,11,14-tetraenoate
  arachidonate 5-lipoxygenase, rxn19176; MetaCyc ARACHIDONATE-5-LIPOXYGENASE-RXN; also called 5delta-lipoxygenase; C-5-lipoxygenase; LTA synthase; arachidonate:oxygen 5-oxidoreductase
QVE => H+ + phenoxy radical VII
  RXN-11086.c, rxn19204; MetaCyc RXN-11086
NADH + H+ + 3-oxo-delta4-deoxycholyl-CoA <=> NAD + 3-oxo-deoxycholyl-CoA
  BADEL4OXRED-RXN.c, rxn19215; MetaCyc BADEL4OXRED-RXN; Rhea 56652, 56653, 56654, 56655
NADH + H+ + 3-oxo-delta4,6-cholyl-CoA <=> NAD + 3-oxo-delta4-deoxycholyl-CoA
  BADEL6OXRED-RXN.c, rxn19216; MetaCyc BADEL6OXRED-RXN
carnitine metabolism pre-cofactor <=> carnitine metabolism cofactor
  CAIE-RXN.c, rxn19248; MetaCyc CAIE-RXN; not balanced as written (CPDFORMERROR)
O2 + c-3-nonenal => 4-hydroperoxyoctadeca-t-2-nonenal
  CISTRANON-RXN.c, rxn19312; MetaCyc CISTRANON-RXN
Acetyl-CoA + L-Serine + H2S <=> CoA + Acetate + L-Cysteine
  CYSSYNMULTI-RXN.c, rxn19345; MetaCyc CYSSYNMULTI-RXN
L-Cysteine + L-Homoserine => H2O + L-Cystathionine
  CYSTATHIONASE-RXN.c, rxn19346; MetaCyc CYSTATHIONASE-RXN
Acceptor + Cytochromes-B-Reduced <=> Cytochromes-B + Donor-H2
  CYT-ACC-RXN.c, rxn19352; MetaCyc CYT-ACC-RXN; not balanced as written (CPDFORMERROR)
Cytochromes-B-Reduced <=> Reduced-Cytochromes-o
  CYTC-RED-RXN.c, rxn19353; MetaCyc CYTC-RED-RXN; not balanced as written (CPDFORMERROR)
O2 + 2 H+ + Cytochromes-D-Reduced <=> H2O + Cytochromes-D
  CYTD-OX-RXN.c, rxn19354; MetaCyc CYTD-OX-RXN; not balanced as written (MI:O:-1)
Cytochromes-B-Reduced + Cytochromes-D <=> Cytochromes-B + Cytochromes-D-Reduced
  CYTD-RED-RXN.c, rxn19355; MetaCyc CYTD-RED-RXN
D-ribulose-1-P <=> Glycerone-phosphate + Glycolaldehyde
  DARABALDOL-RXN.c, rxn19443; dG'0 2.8 +/- 0.5 kcal/mol (eQuilibrator); MetaCyc DARABALDOL-RXN
ATP + D-Ribulose <=> ADP + H+ + D-ribulose-1-P
  DARABKIN-RXN.c, rxn19445; dG'0 -5.7 +/- 0.6 kcal/mol (eQuilibrator); MetaCyc DARABKIN-RXN
H+ + 2-Chloromaleylacetate => H2O + trans-2-Chlorodienelactone
  DIENELACHYDRO-RXN.c, rxn19477; MetaCyc DIENELACHYDRO-RXN
Protein-Red-Disulfides <=> 2 H+ + Protein-Ox-Disulfides
  DSBBPROT-RXN.c, rxn19573; MetaCyc DISULFOXRED-RXN, DSBBPROT-RXN; not balanced as written (CI:2)
Protein-Red-Disulfides <=> 2 H+ + Protein-Ox-Disulfides
  DSBBPROT-RXN.p, rxn19574; MetaCyc DISULFOXRED-RXN, DSBBPROT-RXN; not balanced as written (CI:2); obsolete duplicate of rxn19573, rxn38083, rxn38084, rxn38085, rxn38086
NADH + H+ + dTDP-4-oxo-6-deoxy-D-glucose <=> NAD + dTDP-rhamnose
  DTDPRHAMSYNTHMULTI-RXN.c, rxn19644; dG'0 -5.2 +/- 0.5 kcal/mol (eQuilibrator); MetaCyc DTDPRHAMSYNTHMULTI-RXN
Inactive-lactyl-Coa-dehydratases <=> Lact-Coa
  EICOMP-RXN.c, rxn19648; dG'0 -0.0 +/- 2.1 kcal/mol (dGPredictor); MetaCyc EICOMP-RXN; not balanced as written (CI:-1)
CoA + APO-ENTB + Apo-Aryl-Carrier-Proteins <=> Adenosine 3-5-bisphosphate + ENTB-CPLX + Holo-Aryl-Carrier-Proteins
  ENTDB-RXN.c, rxn19670; MetaCyc ENTDB-RXN; not balanced as written (CPDFORMERROR)
CoA + APO-ENTB + Apo-Aryl-Carrier-Proteins <=> Adenosine 3-5-bisphosphate + ENTB-CPLX + Holo-Aryl-Carrier-Proteins
  ENTDB-RXN.p, rxn19671; MetaCyc ENTDB-RXN; not balanced as written (CPDFORMERROR); obsolete duplicate of rxn19670
FeS-Proteins + Red-FADH2-Flavoproteins <=> 2 H+ + FeS-Proteins-Reduced + Ox-FAD-Flavoproteins
  FAD-OX-RXN.c, rxn19687; MetaCyc FAD-OX-RXN; not balanced as written (CPDFORMERROR)
NADH-P-OR-NOP + Ox-FAD-Flavoproteins <=> H+ + NAD-P-OR-NOP + Red-FADH2-Flavoproteins
  FAD-RED-RXN.c, rxn19688; MetaCyc FAD-RED-RXN; not balanced as written (CI:2)
Oxidized-nitrogenase-reductases + 8 Reduced-ferredoxins <=> 8 Oxidized-ferredoxins + Reduced-nitrogenase-reductases
  FEFDCP-RXN.c, rxn19697; MetaCyc FEFDCP-RXN; not balanced as written (CPDFORMERROR)
NH3 + 6 H+ + Fe-Mo cofactor => Molybdenum + 9 H2S + N2 + Homocitrate + 7 Fe+2
  FEMOCOSYN-RXN.c, rxn19698; MetaCyc FEMOCOSYN-RXN; not balanced as written (MI:C:1/H:6/N:-1|CI:-3)
16 ATP + Oxidized-nitrogen-reductases + Reduced-nitrogenase-reductases <=> 16 ADP + 16 Phosphate + Oxidized-nitrogenase-reductases + Reduced-nitrogen-reductases
  FEMOFECP-RXN.c, rxn19699; MetaCyc FEMOFECP-RXN; not balanced as written (CPDFORMERROR)
H2O + Sulfite + 2 Fe+3 => Sulfate + 3 H+ + 2 Fe+2
  FESO3OXI-RXN.c, rxn19702; MetaCyc FESO3OXI-RXN
H2O + Sulfite + 2 Fe+3 => Sulfate + 3 H+ + 2 Fe+2
  FESO3OXI-RXN.p, rxn19703; MetaCyc FESO3OXI-RXN; obsolete duplicate of rxn19702
FeS-Proteins + Red-FMNH2-Flavoproteins <=> 2 H+ + FeS-Proteins-Reduced + Ox-FMN-Flavoproteins
  FMN-OX-RXN.c, rxn19709; MetaCyc FMN-OX-RXN; not balanced as written (CPDFORMERROR)
NADH-P-OR-NOP + Ox-FMN-Flavoproteins <=> H+ + NAD-P-OR-NOP + Red-FMNH2-Flavoproteins
  FMN-RED-RXN.c, rxn19710; MetaCyc FMN-RED-RXN; not balanced as written (CI:2)
2 H+ + 2 e- + Ox-Glutaredoxins <=> Red-Glutaredoxins
  GLUTAREDOXIN-RXN.c, rxn19838; MetaCyc GLUTAREDOXIN-RXN; not balanced as written (MI:R:-2|CI:-2)
H2O + GSH + L-Selenocysteine => Sulfate + 3 H+ + S-Glutathionyl-L-cysteine
  GSCYSSYN-RXN.c, rxn19874; MetaCyc GSCYSSYN-RXN; not balanced as written (CI:2)
Phosphate + Adenylyl-glutamine-synthases <=> ADP + Glutamine-synthases
  GSDEADENYLATION-RXN.c, rxn19875; MetaCyc GSDEADENYLATION-RXN; not balanced as written (CPDFORMERROR)
13(S)-HPODE => 12-Oxo-9(Z)-dodecenoic acid + hexanal
  HYDROHEX-RXN.c, rxn19911; MetaCyc HYDROHEX-RXN
13(S)-HPODE => 12-Oxo-9(Z)-dodecenoic acid + hexanal
  HYDROHEX-RXN.d, rxn19912; MetaCyc HYDROHEX-RXN; obsolete duplicate of rxn19911
Maltodextrins <=> Maltotetraose
  Isoamylase, rxn19938; MetaCyc ISOAMYL-RXN; also called Debranching enzyme; not balanced as written (MI:C:6/H:11/O:5/R:-1)
O2 + L-Gulonolactone => H2O2 + L-xylo-hex-3-ulono-1,4-lactone
  GLO, rxn20008; MetaCyc L-GULONOLACTONE-OXIDASE-RXN; also called L-gulono-1,4-lactone:oxygen 3-oxidoreductase; L-gulono-gamma-lactone oxidase; L-gulono-gamma-lactone: O2 oxidoreductase; L-gulono-gamma-lactone:oxidoreductase
O2 + L-Gulonolactone => H2O2 + L-xylo-hex-3-ulono-1,4-lactone
  GLO, rxn20009; MetaCyc L-GULONOLACTONE-OXIDASE-RXN; also called L-gulono-1,4-lactone:oxygen 3-oxidoreductase; L-gulono-gamma-lactone oxidase; L-gulono-gamma-lactone: O2 oxidoreductase; L-gulono-gamma-lactone:oxidoreductase; obsolete duplicate of rxn20008
L-Lactate + Acceptor <=> Pyruvate + Donor-H2
  lactate oxidation, rxn20011; MetaCyc L-LACTDEHYDROGFMN-RXN; not balanced as written (CPDFORMERROR)
L-Lactate + Acceptor <=> Pyruvate + Donor-H2
  lactate oxidation, rxn20012; MetaCyc L-LACTDEHYDROGFMN-RXN; not balanced as written (CPDFORMERROR); obsolete duplicate of rxn20011
2 GSH + 2,5-DCHQ <=> H+ + Cl- + Oxidized glutathione + Chloroquinol
  LIND-RXN.c, rxn20043; MetaCyc LIND-RXN
O2 + Chloroquinol => H+ + 5-chlorocarbonyl-4-hydroxy-penta-2,4-dienate
  LINE-RXN.c, rxn20044; MetaCyc LINE-RXN; Rhea 16761, 16762, 16763, 16764
H2O + Maltose => 2 beta-D-Glucose
  MALTDEG-RXN.c, rxn20163; dG'0 -2.4 +/- 0.6 kcal/mol (openTECR); MetaCyc MALTDEG-RXN
H2O + Maltotetraose <=> beta-D-Glucose + Amylotriose
  MALTET-RXN.c, rxn20164; dG'0 -3.1 +/- 0.5 kcal/mol (eQuilibrator); MetaCyc MALTET-RXN
Maltose + Maltohexaose <=> beta-D-Glucose + Celloheptaose
  MALTODEG-RXN.c, rxn20165; dG'0 0.1 +/- 0.7 kcal/mol (eQuilibrator); MetaCyc MALTODEG-RXN
Cytochromes-B + Red-Menaquinol-8-Oxidoreductases <=> Cytochromes-B-Reduced + Ox-Menaquinone-8-Oxidoreductases
  MENCYT-RXN.c, rxn20186; MetaCyc MENCYT-RXN; not balanced as written (CPDFORMERROR)
Methanol + tetrahydrosarcinapterin <=> H2O + 5-Methyl-H4SPT
  METHTRANSBARK-RXN.c, rxn20196; MetaCyc METHTRANSBARK-RXN
8 H+ + N2 + Reduced-nitrogen-reductases <=> 2 NH3 + H2 + Oxidized-nitrogen-reductases
  MOFECP-RXN.c, rxn20205; MetaCyc MOFECP-RXN; not balanced as written (CPDFORMERROR)
c-3-nonenal <=> (E)-2-nonen-1-al
  NONENAL-RXN.c, rxn20290; dG'0 0.0 +/- 0.0 kcal/mol (eQuilibrator); MetaCyc NONENAL-RXN
H2O + Phenylphosphate => Phosphate + Phenol
  phenol kinase, rxn20536; MetaCyc PHENOLPHOS-RXN
ATP + NADPH + L-Glutamate + H+ <=> NADP + ADP + Phosphate + L-Glutamate5-semialdehyde
  PROLINE-MULTI.c, rxn20617; dG'0 4.5 +/- 0.6 kcal/mol (eQuilibrator); MetaCyc PROLINE-MULTI; Rhea 33207, 33208, 33209, 33210
O2 + L-Aspartate + Glycerone-phosphate => 2 H2O + Phosphate + H2O2 + H+ + Quinolinate
  QUINOLINATE-SYNTHE-MULTI-RXN.c, rxn20662; MetaCyc QUINOLINATE-SYNTHE-MULTI-RXN
H2O + 4-Methylene-2-oxoglutarate <=> CPD-187
  R108-RXN.c, rxn20664; dG'0 -1.6 +/- 0.5 kcal/mol (eQuilibrator); MetaCyc R108-RXN
AMP + H+ + glutathione-sulfite => GSH + APS
  R129-RXN.c, rxn20666; MetaCyc R129-RXN
glutathione-sulfite + Reduced-ferredoxins <=> S-Sulfanylglutathione + Oxidized-ferredoxins
  R130-RXN.c, rxn20667; MetaCyc R130-RXN; not balanced as written (MI:H:1/O:-3|CI:2)
4 H+ + Sulfite + H2S => 3 H2O + 2 S
  R164-RXN.c, rxn20671; MetaCyc R164-RXN; not balanced as written (CI:2)
Sulfite + Trithionate + Donor-H2 <=> H2S2O3 + Acceptor
  R186-RXN.c, rxn20677; MetaCyc R186-RXN; not balanced as written (CPDFORMERROR)
3 H+ + H2S + 7-oxoheptanoic acid <=> H2O + 7-mercaptoheptanoic acid
  R225-RXN.c, rxn20684; MetaCyc R225-RXN; not balanced as written (CI:-2)
H+ + 2-(sulfomethyl)thiazolidine-4-carboxylic acid + Donor-H2 <=> sulfoethylcysteine + Acceptor
  R233-RXN.c, rxn20686; MetaCyc R233-RXN; not balanced as written (CPDFORMERROR)
H2O + sulfoethylcysteine <=> NH3 + Pyruvate + CoM
  R234-RXN.c, rxn20687; dG'0 -0.1 +/- 0.7 kcal/mol (eQuilibrator); MetaCyc R234-RXN; BiGG COMS; also called coenzyme M synthase; obsolete duplicate of rxn10479
ATP + CoA + Phenylpropanoate <=> PPi + AMP + 3-phenylpropionyl-CoA
  R241-RXN.c, rxn20688; dG'0 -2.8 +/- 0.4 kcal/mol (eQuilibrator); MetaCyc R241-RXN
3-phenylpropionyl-CoA <=> 2 H+ + Cinnamoyl-CoAs
  R242-RXN.c, rxn20689; dG'0 2.0 +/- 0.5 kcal/mol (eQuilibrator); MetaCyc R242-RXN; not balanced as written (CI:2)
H2O + Cinnamoyl-CoAs <=> Hydroxycinnamoyl-CoA
  R243-RXN.c, rxn20690; dG'0 -0.6 +/- 0.4 kcal/mol (eQuilibrator); MetaCyc R243-RXN
H2O + Cinnamoyl-CoA <=> Hydroxycinnamoyl-CoA
  RXN-2002.c, rxn20691; dG'0 -0.6 +/- 0.4 kcal/mol (eQuilibrator); MetaCyc RXN-2002
NAD + Hydroxycinnamoyl-CoA <=> NADH + H+ + Benzoyl acetyl-CoA
  R244-RXN.c, rxn20692; dG'0 6.4 +/- 0.3 kcal/mol (eQuilibrator); MetaCyc R244-RXN, RXN-2003
O2 + H+ + 3-Hydroxybenzoyl-CoA => CoA + Gentisate
  R246-RXN.c, rxn20693; MetaCyc R246-RXN; not balanced as written (CI:-2)
O2 + 2 Sulfate + 6 H+ + 2 PbS => 2 H2O + 2 H2S + 2 Anglesite
  R261-RXN.c, rxn20697; MetaCyc R261-RXN; not balanced as written (CI:-4)
Cyclohexa-1,5-dienecarbonyl-CoA + Donor-H2 <=> Cyclohex-1-ene-1-carboxyl-CoA + Acceptor
  R265-RXN.c, rxn20701; MetaCyc R265-RXN; not balanced as written (CPDFORMERROR)
H2O + ATP + CoA + Hexahydrobenzoic acid <=> 2 Phosphate + AMP + H+ + Cyclohexane-1-carboxyl-CoA
  R281-RXN.c, rxn20702; dG'0 -6.8 +/- 0.4 kcal/mol (eQuilibrator); MetaCyc R281-RXN
Cyclohexane-1-carboxyl-CoA + Acceptor <=> Cyclohex-1-ene-1-carboxyl-CoA + Donor-H2
  R282-RXN.c, rxn20703; MetaCyc R282-RXN; not balanced as written (CPDFORMERROR)
Glyceraldehyde3-phosphate + Oxidized-ferredoxins <=> 3-Phosphoglycerate + Reduced-ferredoxins
  R304-RXN.c, rxn20705; MetaCyc R304-RXN; not balanced as written (MI:H:-1/O:1|CI:-2)
O2 + 2,3,5-Trihydroxytoluene => H+ + 2,4,6-trioxoheptanoate
  R305-RXN.c, rxn20706; MetaCyc R305-RXN
H2O + 2,4,6-trioxoheptanoate => Acetate + H+ + Acetylpyruvate
  R306-RXN.c, rxn20707; dG'0 -14.6 +/- 0.4 kcal/mol (eQuilibrator); MetaCyc R306-RXN
Arsonoacetate + Donor-H2 <=> Acetate + Arsenite + Acceptor
  R425-RXN.c, rxn20724; MetaCyc R425-RXN; not balanced as written (CPDFORMERROR)
O2 + 2 H+ + Atrazine => H2O + Acetaldehyde + Deethylatrazine
  R461-RXN.c, rxn20725; MetaCyc R461-RXN; not balanced as written (CI:-2)
O2 + 2 H+ + Atrazine => H2O + Acetone + Deisopropylatrazine
  R462-RXN.c, rxn20726; MetaCyc R462-RXN; not balanced as written (CI:-2)
H2O + Deethylatrazine <=> H+ + Cl- + 2-hydroxy-4-isopropylamino-6-amino-s-triazine
  s-triazine hydrolase, rxn20727; MetaCyc R463-RXN
H2O + NH3 + N-Isopropylammelide => CO2 + 7 H+ + Deisopropylhydroxyatrazine
  R466-RXN.c, rxn20728; MetaCyc R466-RXN; not balanced as written (CI:-6)
H+ + Stachydrine + Demethylated-methyl-acceptors <=> monomethyl proline + Methylated-methyl-acceptors
  R501-RXN.c, rxn20729; MetaCyc R501-RXN; not balanced as written (CI:-1)